SEC20 (SGD:S000002906)
Organism: Saccharomyces cerevisiae S288C
Type: Gene Ontology causal activity model

Annotated activities:
- SEC20 has SNAP receptor activity [match to sequence model: PMID 12893879]
- SEC20 acts in retrograde vesicle-mediated transport, Golgi to endoplasmic reticulum [mutant phenotype: PMID 8612273]
Other statements:
- SEC20 (located in endoplasmic reticulum) [high throughput direct assay: PMID 26928762]
- SEC20 (located in membrane) [direct assay: PMID 1537327]
- SEC20 (part of SNARE complex) [direct assay: PMID 12893879]